Reaction class: C5x-C6a:N1x+*-*+O6a:C1y+O5x-C1c+O6a; N1y-N1a:C1a+C5x-*+*:C1y-C1c
KEGG reaction class RC03166 (atom-type changes at the reaction centre, the different atoms and the matched atoms)

## Substrate-product pairs
* L-Phenylalanine / Cyclopeptine

## Reactions
* 2 ATP + S-Adenosyl-L-methionine + Anthranilate + L-Phenylalanine <=> Cyclopeptine + 2 AMP + 2 Diphosphate + S-Adenosyl-L-homocysteine (R10495)
